Drug: Tobramycin (JP19/USP)
KEGG drug D00063
Also called: Tobi (TN); Tobracin (TN); Tobrex (TN); Bethkis (TN)

## Properties
Formula: C18H37N5O9
Exact mass: 467.2591
Mol weight: 467.51
Source: Streptomyces tenebrarius

## Efficacy
Antibacterial, Protein biosynthesis inhibitor

## Diseases
Cystic fibrosis patients with Pseudomonas aeruginosa

## Targets
50S ribosomal subunit
30S ribosomal subunit

## Pathways of the targets
Ribosome (ko03010)

## Interactions
Biosynthesis
map00524  Neomycin, kanamycin and gentamicin biosynthesis

## Class
Antibacterial
DG01447  Aminoglycoside antibiotic

## Products
TOBRAMYCIN (A-S Medication Solutions), TOBRAMYCIN (A-S Medication Solutions), TOBRAMYCIN (Advanced Rx Pharmacy of Tennessee), TOBRAMYCIN (American Health Packaging), TOBRAMYCIN (Amneal Pharmaceuticals LLC), TOBRAMYCIN (Ascend Laboratories), TOBRAMYCIN (Asclemed USA), TOBRAMYCIN (Asclemed USA), TOBRAMYCIN (Aurobindo Pharma Limited), TOBRAMYCIN (Bausch & Lomb Incorporated), TOBRAMYCIN (Belcher Pharmaceuticals), TOBRAMYCIN (DirectRX), TOBRAMYCIN (Genericus), TOBRAMYCIN (Gland Pharma Limited), TOBRAMYCIN (JVET PHARMACEUTICALS LLC), TOBRAMYCIN (Lifestar Pharma LLC), TOBRAMYCIN (Lifestar Pharma LLC), TOBRAMYCIN (Lupin Pharmaceuticals), TOBRAMYCIN (Micro Labs Limited), TOBRAMYCIN (NorthStar RxLLC), TOBRAMYCIN (NorthStar RxLLC), TOBRAMYCIN (NuCare Pharmaceuticals), TOBRAMYCIN (NuCare Pharmaceuticals), TOBRAMYCIN (Preferred Pharmaceuticals), TOBRAMYCIN (Proficient Rx LP), TOBRAMYCIN (Proficient Rx LP), TOBRAMYCIN (Proficient Rx LP), TOBRAMYCIN (Proficient Rx LP), TOBRAMYCIN (REMEDYREPACK), TOBRAMYCIN (Ritedose Pharmaceuticals), TOBRAMYCIN (Sandoz), TOBRAMYCIN (Slate Run Pharmaceuticals), TOBRAMYCIN (Somerset Therapeutics), TOBRAMYCIN (Sportpharm LLC), TOBRAMYCIN (Sportpharm LLC), TOBRAMYCIN (St. Mary's Medical Park Pharmacy), TOBRAMYCIN (Sun Pharmaceutical Industries), TOBRAMYCIN (Teva Pharmaceuticals USA), TOBRAMYCIN (Teva Pharmaceuticals USA), TOBRAMYCIN INHALATION (Prasco), TOBRAMYCIN INHALATION SOLUTION (Dr. Reddy's Laboratories), TOBRAMYCIN OPHTHALMIC SOLUTION (Alembic Pharmaceuticals Limited), TOBRAMYCIN OPHTHALMIC SOLUTION (Alembic Pharmaceuticals)

## Classification
Anatomical Therapeutic Chemical (ATC) classification > J ANTIINFECTIVES FOR SYSTEMIC USE > J01 ANTIBACTERIALS FOR SYSTEMIC USE > J01G AMINOGLYCOSIDE ANTIBACTERIALS > J01GB Other aminoglycosides > J01GB01 Tobramycin
Anatomical Therapeutic Chemical (ATC) classification > S SENSORY ORGANS > S01 OPHTHALMOLOGICALS > S01A ANTIINFECTIVES > S01AA Antibiotics > S01AA12 Tobramycin
USP drug classification > Antibacterials > Aminoglycosides > Tobramycin
USP drug classification > Ophthalmic Agents > Ophthalmic Anti-Infectives > Antibacterials, Ophthalmic > Tobramycin
USP drug classification > Respiratory Tract/Pulmonary Agents > Cystic Fibrosis Agents > Inhaled Anti-infectives > Tobramycin
Therapeutic category of drugs in Japan > 1  Agents affecting nervous system and sensory organs > 13  Agents affecting sensory organs > 131  Ophthalmic agents > 1317  Ophthalmic antibiotics
Therapeutic category of drugs in Japan > 6  Agents against pathologic organisms and parasites > 61  Antibiotics > 612  Acting mainly on gram-negative bacteria > 6123  Amino sugars
Drug groups > Antibacterial > DG01447  Aminoglycoside antibiotic > DG00608  Tobramycin
Drug classes > Antibacterial > DG01447  Aminoglycoside antibiotic
Antimicrobials > Antibacterials > Protein biosynthesis inhibitor > Aminoglycoside
Drugs listed in the Japanese Pharmacopoeia > Chemicals
New drug approvals in Europe [br08329.html] > European public assessment reports (EPAR) authorised medicine
Pharmacogenomic biomarkers [br08341.html] > Polymorphisms and mutations affecting drug response

## Comment
Same as: C00397
Therapeutic category: 1317 6123
ATC code: J01GB01 S01AA12
Chemical structure group: DG00608
Product (DG00608): D00063<JP/US> D02542<US>
Product (mixture): D11178<US> D12133<US>

## Cross-references
CAS: 32986-56-4
PubChem: 7847131
ChEBI: 28864
PDB-CCD: TOY[PDBj]
LigandBox: D00063
J-GLOBAL: J4.533K
